linoleoyl-lipid Delta12 conjugase (11E,13Z-forming)
EC 1.14.19.16
Class: Oxidoreductases > Acting on paired donors, with incorporation or reduction of molecular oxygen > With oxidation of a pair of donors resulting in the reduction of O2 to two molecules of water
Systematic name: linoleoyl-lipid,ferrocytochrome-b5:oxygen 11,14 allylic oxidase (11E,13Z-forming)
Also called: Fac (gene name)

[Reaction]
- a linoleoyl-[glycerolipid] + 2 ferrocytochrome b5 + O2 + 2 H+ = a (9Z,11E,13Z)-octadeca-9,11,13-trienoyl-[glycerolipid] + 2 ferricytochrome b5 + 2 H2O

[Substrates]
- linoleoyl-[glycerolipid]; ferrocytochrome b5; O2; H+

[Products]
- (9Z,11E,13Z)-octadeca-9,11,13-trienoyl-[glycerolipid]; ferricytochrome b5; H2O

[Comment]
- The enzyme, characterized from the plants Punica granatum (pomegranate) and Trichosanthes kirilowii (Mongolian snake-gourd), converts a single cis double bond at position 12 of linoleate incorporated into phosphatidylcholine into conjugated 11-trans and 13-cis double bonds. cf. EC 1.14.19.33, Delta12 acyl-lipid conjugase (11E,13E-forming).

[Orthologs]
- linoleoyl-lipid Delta12 conjugase (11E,13Z-forming) (FAC, K21710)

[History]
- EC 1.14.19.16 created 2015

[References]
- Hornung E et al. Formation of conjugated Delta11Delta13-double bonds by Delta12-linoleic acid (1,4)-acyl-lipid-desaturase in pomegranate seeds. Eur J Biochem 269:4852-9 (2002) PMID:12354116
- Iwabuchi M et al. Delta 12-oleate desaturase-related enzymes associated with formation of conjugated trans-delta 11, cis-delta 13 double bonds. J Biol Chem 278:4603-10 (2003) PMID:12464604
